Organism: Homo sapiens

Receptors in cell-cell communication lists:
- IL12RB 1/2: listed by Kirouac 2010

Ligand: interleukin 12B (IL12)